2-ethylhexyldiphenylphosphate
Mus musculus, Comparative Toxicogenomics Database, MeSH C018535

2-ethylhexyldiphenylphosphate results in decreased expression of protein:
- Cdx2, Cycs, Hand1, Mki67, Tfap2c, Tpbpa (PMID 35503735)

2-ethylhexyldiphenylphosphate results in increased expression of mRNA:
- Adipoq, Fabp4, Fasn, Lpl (PMID 31812418)
- Adcy3 (PMID 26794138)

2-ethylhexyldiphenylphosphate results in decreased activity of protein:
- Ces1c, Ces1e, Ces1f, Ces1g, Ces2a (PMID 24597639)

2-ethylhexyldiphenylphosphate results in decreased phosphorylation of protein:
- Igf1r (PMID 35503735)

Interactions in context:
- [2-ethylhexyldiphenylphosphate co-treated with Dexamethasone co-treated with 1-Methyl-3-isobutylxanthine co-treated with INS1 protein] results in increased expression of ADIPOQ mRNA (PMID 36764644)
- [tris(2-butoxyethyl) phosphate co-treated with IMOL S-140 co-treated with tri-(2-chloroisopropyl)phosphate co-treated with tris(1,3-dichloro-2-propyl)phosphate co-treated with triphenyl phosphate co-treated with santicizer 148 co-treated with tris(chloroethyl)phosphate co-treated with 2-ethylhexyldiphenylphosphate co-treated with tributyl phosphate] results in decreased expression of ADM mRNA (PMID 33367866)
- [tris(2-butoxyethyl) phosphate co-treated with IMOL S-140 co-treated with tri-(2-chloroisopropyl)phosphate co-treated with tris(1,3-dichloro-2-propyl)phosphate co-treated with triphenyl phosphate co-treated with santicizer 148 co-treated with tris(chloroethyl)phosphate co-treated with 2-ethylhexyldiphenylphosphate co-treated with tributyl phosphate] results in increased expression of ADM2 mRNA (PMID 33367866)
- [tris(2-butoxyethyl) phosphate co-treated with IMOL S-140 co-treated with tri-(2-chloroisopropyl)phosphate co-treated with tris(1,3-dichloro-2-propyl)phosphate co-treated with triphenyl phosphate co-treated with santicizer 148 co-treated with tris(chloroethyl)phosphate co-treated with 2-ethylhexyldiphenylphosphate co-treated with tributyl phosphate] results in decreased expression of APLNR mRNA (PMID 33367866)
- [tris(2-butoxyethyl) phosphate co-treated with IMOL S-140 co-treated with tri-(2-chloroisopropyl)phosphate co-treated with tris(1,3-dichloro-2-propyl)phosphate co-treated with triphenyl phosphate co-treated with santicizer 148 co-treated with tris(chloroethyl)phosphate co-treated with 2-ethylhexyldiphenylphosphate co-treated with tributyl phosphate] results in increased expression of ASNS mRNA (PMID 33367866)
- [tris(2-butoxyethyl) phosphate co-treated with IMOL S-140 co-treated with tri-(2-chloroisopropyl)phosphate co-treated with tris(1,3-dichloro-2-propyl)phosphate co-treated with triphenyl phosphate co-treated with santicizer 148 co-treated with tris(chloroethyl)phosphate co-treated with 2-ethylhexyldiphenylphosphate co-treated with tributyl phosphate] results in increased expression of ATF4 mRNA (PMID 33367866)
- [tris(2-butoxyethyl) phosphate co-treated with IMOL S-140 co-treated with tri-(2-chloroisopropyl)phosphate co-treated with tris(1,3-dichloro-2-propyl)phosphate co-treated with triphenyl phosphate co-treated with santicizer 148 co-treated with tris(chloroethyl)phosphate co-treated with 2-ethylhexyldiphenylphosphate co-treated with tributyl phosphate] results in decreased expression of C3AR1 mRNA (PMID 33367866)
- [tris(2-butoxyethyl) phosphate co-treated with IMOL S-140 co-treated with tri-(2-chloroisopropyl)phosphate co-treated with tris(1,3-dichloro-2-propyl)phosphate co-treated with triphenyl phosphate co-treated with santicizer 148 co-treated with tris(chloroethyl)phosphate co-treated with 2-ethylhexyldiphenylphosphate co-treated with tributyl phosphate] results in decreased expression of CDH5 mRNA (PMID 33367866)
- [tris(2-butoxyethyl) phosphate co-treated with IMOL S-140 co-treated with tri-(2-chloroisopropyl)phosphate co-treated with tris(1,3-dichloro-2-propyl)phosphate co-treated with triphenyl phosphate co-treated with santicizer 148 co-treated with tris(chloroethyl)phosphate co-treated with 2-ethylhexyldiphenylphosphate co-treated with tributyl phosphate] results in decreased expression of COL10A1 mRNA (PMID 33367866)
- [tris(2-butoxyethyl) phosphate co-treated with IMOL S-140 co-treated with tri-(2-chloroisopropyl)phosphate co-treated with tris(1,3-dichloro-2-propyl)phosphate co-treated with triphenyl phosphate co-treated with santicizer 148 co-treated with tris(chloroethyl)phosphate co-treated with 2-ethylhexyldiphenylphosphate co-treated with tributyl phosphate] results in decreased expression of COL13A1 mRNA (PMID 33367866)
- [tris(2-butoxyethyl) phosphate co-treated with IMOL S-140 co-treated with tri-(2-chloroisopropyl)phosphate co-treated with tris(1,3-dichloro-2-propyl)phosphate co-treated with triphenyl phosphate co-treated with santicizer 148 co-treated with tris(chloroethyl)phosphate co-treated with 2-ethylhexyldiphenylphosphate co-treated with tributyl phosphate] results in decreased expression of COL24A1 mRNA (PMID 33367866)
- [tris(2-butoxyethyl) phosphate co-treated with IMOL S-140 co-treated with tri-(2-chloroisopropyl)phosphate co-treated with tris(1,3-dichloro-2-propyl)phosphate co-treated with triphenyl phosphate co-treated with santicizer 148 co-treated with tris(chloroethyl)phosphate co-treated with 2-ethylhexyldiphenylphosphate co-treated with tributyl phosphate] results in decreased expression of CSF1R mRNA (PMID 33367866)
- [tris(2-butoxyethyl) phosphate co-treated with IMOL S-140 co-treated with tri-(2-chloroisopropyl)phosphate co-treated with tris(1,3-dichloro-2-propyl)phosphate co-treated with triphenyl phosphate co-treated with santicizer 148 co-treated with tris(chloroethyl)phosphate co-treated with 2-ethylhexyldiphenylphosphate co-treated with tributyl phosphate] results in increased expression of CTH mRNA (PMID 33367866)
- [tris(2-butoxyethyl) phosphate co-treated with IMOL S-140 co-treated with tri-(2-chloroisopropyl)phosphate co-treated with tris(1,3-dichloro-2-propyl)phosphate co-treated with triphenyl phosphate co-treated with santicizer 148 co-treated with tris(chloroethyl)phosphate co-treated with 2-ethylhexyldiphenylphosphate co-treated with tributyl phosphate] results in increased expression of DDIT3 mRNA (PMID 33367866)
- [2-ethylhexyldiphenylphosphate co-treated with Dexamethasone co-treated with 1-Methyl-3-isobutylxanthine co-treated with INS1 protein] results in increased expression of FABP4 mRNA (PMID 36764644)
- [2-ethylhexyldiphenylphosphate co-treated with Dexamethasone co-treated with 1-Methyl-3-isobutylxanthine co-treated with INS1 protein] results in increased expression of FABP4 protein (PMID 36764644)
- MIR155 inhibits the reaction [[2-ethylhexyldiphenylphosphate co-treated with Dexamethasone co-treated with 1-Methyl-3-isobutylxanthine co-treated with INS1 protein] results in increased expression of FABP4 mRNA] (PMID 36764644)
- [tris(2-butoxyethyl) phosphate co-treated with IMOL S-140 co-treated with tri-(2-chloroisopropyl)phosphate co-treated with tris(1,3-dichloro-2-propyl)phosphate co-treated with triphenyl phosphate co-treated with santicizer 148 co-treated with tris(chloroethyl)phosphate co-treated with 2-ethylhexyldiphenylphosphate co-treated with tributyl phosphate] results in increased expression of FGF21 mRNA (PMID 33367866)
- [tris(2-butoxyethyl) phosphate co-treated with IMOL S-140 co-treated with tri-(2-chloroisopropyl)phosphate co-treated with tris(1,3-dichloro-2-propyl)phosphate co-treated with triphenyl phosphate co-treated with santicizer 148 co-treated with tris(chloroethyl)phosphate co-treated with 2-ethylhexyldiphenylphosphate co-treated with tributyl phosphate] results in increased expression of FLCN mRNA (PMID 33367866)
- [tris(2-butoxyethyl) phosphate co-treated with IMOL S-140 co-treated with tri-(2-chloroisopropyl)phosphate co-treated with tris(1,3-dichloro-2-propyl)phosphate co-treated with triphenyl phosphate co-treated with santicizer 148 co-treated with tris(chloroethyl)phosphate co-treated with 2-ethylhexyldiphenylphosphate co-treated with tributyl phosphate] results in increased expression of GDF15 mRNA (PMID 33367866)
- [2-ethylhexyldiphenylphosphate co-treated with Dexamethasone co-treated with 1-Methyl-3-isobutylxanthine co-treated with INS1 protein] results in decreased expression of MIR155 mRNA (PMID 36764644)
- [2-ethylhexyldiphenylphosphate co-treated with Dexamethasone co-treated with 1-Methyl-3-isobutylxanthine co-treated with INS1 protein] results in decreased expression of MIR335 mRNA (PMID 36764644)
- [2-ethylhexyldiphenylphosphate co-treated with Dexamethasone co-treated with 1-Methyl-3-isobutylxanthine co-treated with INS1 protein] results in increased expression of LPL mRNA (PMID 36764644)
- [2-ethylhexyldiphenylphosphate co-treated with Dexamethasone co-treated with 1-Methyl-3-isobutylxanthine co-treated with INS1 protein] results in increased expression of MIR193A mRNA (PMID 36764644)
- [2-ethylhexyldiphenylphosphate co-treated with Dexamethasone co-treated with 1-Methyl-3-isobutylxanthine co-treated with INS1 protein] results in increased expression of MIR205 mRNA (PMID 36764644)
- [2-ethylhexyldiphenylphosphate co-treated with Dexamethasone co-treated with 1-Methyl-3-isobutylxanthine co-treated with INS1 protein] results in increased expression of MIR708 mRNA (PMID 36764644)
- [2-ethylhexyldiphenylphosphate co-treated with Dexamethasone co-treated with 1-Methyl-3-isobutylxanthine co-treated with INS1 protein] results in increased expression of PPARG mRNA (PMID 36764644)
- [2-ethylhexyldiphenylphosphate co-treated with Dexamethasone co-treated with 1-Methyl-3-isobutylxanthine co-treated with INS1 protein] results in increased expression of PPARG protein (PMID 36764644)
- [tris(2-butoxyethyl) phosphate co-treated with IMOL S-140 co-treated with tri-(2-chloroisopropyl)phosphate co-treated with tris(1,3-dichloro-2-propyl)phosphate co-treated with triphenyl phosphate co-treated with santicizer 148 co-treated with tris(chloroethyl)phosphate co-treated with 2-ethylhexyldiphenylphosphate co-treated with tributyl phosphate] results in increased expression of PCK2 mRNA (PMID 33367866)
- 2-ethylhexyldiphenylphosphate binds to and results in increased activity of PPARG protein (PMID 31812418)
- [tris(2-butoxyethyl) phosphate co-treated with IMOL S-140 co-treated with tri-(2-chloroisopropyl)phosphate co-treated with tris(1,3-dichloro-2-propyl)phosphate co-treated with triphenyl phosphate co-treated with santicizer 148 co-treated with tris(chloroethyl)phosphate co-treated with 2-ethylhexyldiphenylphosphate co-treated with tributyl phosphate] results in decreased expression of PTPRB mRNA (PMID 33367866)
- [tris(2-butoxyethyl) phosphate co-treated with IMOL S-140 co-treated with tri-(2-chloroisopropyl)phosphate co-treated with tris(1,3-dichloro-2-propyl)phosphate co-treated with triphenyl phosphate co-treated with santicizer 148 co-treated with tris(chloroethyl)phosphate co-treated with 2-ethylhexyldiphenylphosphate co-treated with tributyl phosphate] results in decreased expression of RUNX2 mRNA (PMID 33367866)
- [tris(2-butoxyethyl) phosphate co-treated with IMOL S-140 co-treated with tri-(2-chloroisopropyl)phosphate co-treated with tris(1,3-dichloro-2-propyl)phosphate co-treated with triphenyl phosphate co-treated with santicizer 148 co-treated with tris(chloroethyl)phosphate co-treated with 2-ethylhexyldiphenylphosphate co-treated with tributyl phosphate] results in decreased expression of RUNX3 mRNA (PMID 33367866)
- [tris(2-butoxyethyl) phosphate co-treated with IMOL S-140 co-treated with tri-(2-chloroisopropyl)phosphate co-treated with tris(1,3-dichloro-2-propyl)phosphate co-treated with triphenyl phosphate co-treated with santicizer 148 co-treated with tris(chloroethyl)phosphate co-treated with 2-ethylhexyldiphenylphosphate co-treated with tributyl phosphate] results in decreased expression of SMPD3 mRNA (PMID 33367866)
- [tris(2-butoxyethyl) phosphate co-treated with IMOL S-140 co-treated with tri-(2-chloroisopropyl)phosphate co-treated with tris(1,3-dichloro-2-propyl)phosphate co-treated with triphenyl phosphate co-treated with santicizer 148 co-treated with tris(chloroethyl)phosphate co-treated with 2-ethylhexyldiphenylphosphate co-treated with tributyl phosphate] results in decreased expression of SP7 mRNA (PMID 33367866)
- [tris(2-butoxyethyl) phosphate co-treated with IMOL S-140 co-treated with tri-(2-chloroisopropyl)phosphate co-treated with tris(1,3-dichloro-2-propyl)phosphate co-treated with triphenyl phosphate co-treated with santicizer 148 co-treated with tris(chloroethyl)phosphate co-treated with 2-ethylhexyldiphenylphosphate co-treated with tributyl phosphate] results in increased expression of TRIB3 mRNA (PMID 33367866)

Effects on cell and tissue processes:
- [tris(2-butoxyethyl) phosphate co-treated with IMOL S-140 co-treated with tri-(2-chloroisopropyl)phosphate co-treated with tris(1,3-dichloro-2-propyl)phosphate co-treated with triphenyl phosphate co-treated with santicizer 148 co-treated with tris(chloroethyl)phosphate co-treated with 2-ethylhexyldiphenylphosphate co-treated with tributyl phosphate] results in decreased endochondral ossification, in Limb Buds, Cells, Cultured (PMID 33367866)
- 2-chloro-5-nitrobenzanilide inhibits the reaction [2-ethylhexyldiphenylphosphate results in increased fat cell differentiation], in 3T3-L1 Cells (PMID 31812418)
- [2-ethylhexyldiphenylphosphate co-treated with Dexamethasone co-treated with 1-Methyl-3-isobutylxanthine co-treated with INS1 protein] results in increased fat cell differentiation, in 3T3-L1 Cells (PMID 36764644)
- [[2-ethylhexyldiphenylphosphate co-treated with Dexamethasone co-treated with 1-Methyl-3-isobutylxanthine co-treated with INS1 protein] results in increased fat cell differentiation] which results in increased lipid droplet formation, in 3T3-L1 Cells (PMID 36764644)
- 2-ethylhexyldiphenylphosphate results in increased fat cell differentiation, in 3T3-L1 Cells (PMID 31812418)
- MIR155 inhibits the reaction [[2-ethylhexyldiphenylphosphate co-treated with Dexamethasone co-treated with 1-Methyl-3-isobutylxanthine co-treated with INS1 protein] results in increased fat cell differentiation], in 3T3-L1 Cells (PMID 36764644)
- MIR155 inhibits the reaction [[[2-ethylhexyldiphenylphosphate co-treated with Dexamethasone co-treated with 1-Methyl-3-isobutylxanthine co-treated with INS1 protein] results in increased fat cell differentiation] which results in increased lipid droplet formation], in 3T3-L1 Cells (PMID 36764644)
- [2-ethylhexyldiphenylphosphate co-treated with Dexamethasone co-treated with 1-Methyl-3-isobutylxanthine co-treated with INS1 protein] results in increased lipid droplet formation, in 3T3-L1 Cells (PMID 36764644)
- MIR155 inhibits the reaction [[2-ethylhexyldiphenylphosphate co-treated with Dexamethasone co-treated with 1-Methyl-3-isobutylxanthine co-treated with INS1 protein] results in increased lipid droplet formation], in 3T3-L1 Cells (PMID 36764644)
- 2-ethylhexyldiphenylphosphate results in increased positive regulation of progesterone secretion, in Leydig Cells, Cell Line, Tumor (PMID 26794138)
- 2-ethylhexyldiphenylphosphate results in increased positive regulation of superoxide anion generation, in Leydig Cells, Cell Line, Tumor (PMID 26794138)
- [2-ethylhexyldiphenylphosphate co-treated with Dexamethasone co-treated with 1-Methyl-3-isobutylxanthine co-treated with INS1 protein] affects triglyceride metabolic process, in 3T3-L1 Cells (PMID 36764644)
- [[2-ethylhexyldiphenylphosphate co-treated with Dexamethasone co-treated with 1-Methyl-3-isobutylxanthine co-treated with INS1 protein] affects triglyceride metabolic process] which results in increased abundance of Triglycerides, in 3T3-L1 Cells (PMID 36764644)
- MIR155 inhibits the reaction [[[2-ethylhexyldiphenylphosphate co-treated with Dexamethasone co-treated with 1-Methyl-3-isobutylxanthine co-treated with INS1 protein] affects triglyceride metabolic process] which results in increased abundance of Triglycerides], in 3T3-L1 Cells (PMID 36764644)
